Increase, Oxidative Stress leads to Apoptosis
Key event relationship 3249, AOP-Wiki
Upstream event: Increase, Oxidative Stress
Downstream event: Apoptosis

Part of:
- Binding and activation of GPER leading to learning and memory impairments (AOP 535)
- Oxidative Stress in the Fish Ovary Leads to Reproductive Impairment via Reduced Vitellogenin Production (AOP 540)